CDH19 protein (gene CDH19, UniProt A5PJM6, BMDBP02809)

Organism: Bos taurus
Type: enzyme
General function: Involved in calcium ion binding

Associated metabolites
Calcium